Pathway figure: Model for 20E regulation of IMD innate immune signalling
Paper: Ecdysone triggered PGRP-LC expression controls Drosophila innate immunity. Florentina Rus, et al. EMBO J. 2013 May 29;32(11):1626-1638. PMC3671248, F7
Automatic matches of the figure's words to Drosophila melanogaster gene names (unchecked): PGRP-LC, Fadd, imd, Tab2, EcR, usp, srp, par, Mtk, Drs, CecA1, AttA, Def, Eip74EF, Eip78C, Eip93F, Eip75B
Automatic matches of the figure's words to Homo sapiens gene names (unchecked): FADD, TAB2, DPT

Caption: Model for 20E regulation of IMD innate immune signalling. 20E controls the IMD innate immune signalling by at least two distinct mechanisms. First, 20E regulates the expression of the peptidoglycan receptor PGRP-LC. This hormonal control involves several ecdysone-inducible transcription factors, including BR-C, Eip78C, Eip93F, Eip74EF, Eip75B, HR46, PNR and SRP. Through this steroid-mediated regulation of the key microbial sensor, immune induction of all AMP genes through the IMD pathway is tightly controlled by prior exposure to this hormone. Through a second mechanism, 20E further regulates the expression of a subset of AMP genes (i.e., Dipt, Mtk and Drs), independent of its control of the receptor PGRP-LC. BR-C, SRP and PNR transcription factors are absolutely required for this PGRP-LC independent hormonal effect. On the other hand, the 20E-inducible nuclear hormone receptor Eip75B negatively regulates the IMD pathway, at least in part, by interfering with PGRP-LC expression.
